Protein: CRK (CRK proto-oncogene, adaptor protein)
Species: Gallus gallus
Database: PhosphoSitePlus regulatory sites
Protein type: Adaptor/scaffold; Motility/polarity/chemotaxis; Oncoprotein
UniProt: Q04929

Modified sites with a known effect (2):
- Y222 phosphorylation: GGPEPGPyAQPSINT | function: molecular association, regulation; protein conformation | process: cell differentiation, altered; cell adhesion, altered | protein binding: PXN (disrupted); Abl (disrupted); Abl iso2 (disrupted) | PMID 10825157; 17289588
- Y240 phosphorylation: NLQNGPFyARVIQKR | domain SH3_2 | function: molecular association, regulation; protein conformation | protein binding: Abl (disrupted) | PMID 17289588
